Regulon: HrcA regulon
Species: Ruminococcus lactaris ATCC 29176
Database: RegPrecise 3
Biological process: Heat shock response
Effector: Heat shock
Regulator family: HrcA
Regulator locus tag: RUMLAC_02656
Regulog: HrcA - Clostridia-3
Regulator type: Transcription factor
Regulation mode: repressor
Size: 9 genes in 6 operons
Method: comparative genomics reconstruction; positions are relative to the first gene's start codon

Regulated operons:
Operon clpB
  Site: TTAGCACTCAACTCTTTACAGTGCTAA at -95 (score 7.2)
  clpB (RUMLAC_01141): ATP-dependent Clp protease ATP-binding subunit ClpB
Operon hsp20
  Site: TTGGCACTCAACACTTTACAGTGCTAA at -196 (score 6.7)
  hsp20 (RUMLAC_01519): Heat shock protein Hsp20
Operon groEL
  Site: TTAGCACTCAAGTGAAAAGAGTGCTAA at -372 (score 7.2)
  groEL (RUMLAC_02471): Heat shock protein 60 family chaperone GroEL
Operon groES
  Site: TTAGCACTCAAGTGAAAAGAGTGCTAA at -54 (score 7.2)
  groES (RUMLAC_02470): Heat shock protein 60 family co-chaperone GroES
Operon htpG
  Site: TTAGCACTCTATTTAAAAGAGTGCTAA at -96 (score 7.4)
  htpG (RUMLAC_00300): Heat shock chaperone protein 90
Operon hrcA-grpE-dnaK-dnaJ
  Site: TTAGCACTCAAAAGCAGGGAGTGCTAA at -68 (score 7.1)
  hrcA (RUMLAC_02656): heat-inducible transcription repressor HrcA
  grpE (RUMLAC_02655): Heat shock protein GrpE
  dnaK (RUMLAC_02654): Chaperone protein DnaK
  dnaJ (RUMLAC_02653): Chaperone protein DnaJ
